Organism: Homo sapiens
Source: UbiBrowser, known E3 ligase substrates

Substrates (3):
- IRF3 (interferon regulatory factor 3): PMID 25763818
- TAB1 (TGF-beta activated kinase 1 (MAP3K7) binding protein 1): PMID 34017102
- ZEB1 (zinc finger E-box binding homeobox 1): PMID 33649471

E3 family: RING
E3 ubiquitin ligase: TRIM26 (tripartite motif containing 26)
